Two models for coupling of circadian and cell cycles
Coupling of Human Circadian and Cell Cycles by the Timeless Protein. Keziban Ünsal-Kaçmaz, et al. Mol Cell Biol. 2005 Apr;25(8):3109-3116. PMC1069621, F5

Two models for coupling of circadian and cell cycles. (Top) Serial coupling. In this mode of synchronization of the two cycles, proteins or reactions belonging primarily to one cycle regulate the expression of genes controlling the other cycles. The circadian clock controls the cell cycle because, in part, it regulates the expression of Wee1 and c-myc cell cycle and proliferation genes. Conversely, the cell cycle may control the circadian cycle by shutting down cellular transcription activity during mitosis (broken lines), regardless of when mitosis takes place with regard to the phase of the circadian cycle, and as a consequence may shift the phase of the circadian cycle. Disruption of one cycle may or may not significantly affect the functioning of the other cycle depending on the strength of coupling and those of homeostatic mechanisms specific for the individual cycles. (Bottom) Direct coupling. In this mode a protein such as Tim directly participates in the molecular machineries of both cycles, and as a consequence elimination of such protein may result in collapse of both cycles. Note that the model for direct coupling is drawn to show the protein-protein interactions of Tim in carrying out its checkpoint and putative clock functions and does not imply a defined biochemical pathway or the presence of a supramolecular complex of clock-checkpoint proteins participating in the two cycles simultaneously or alternately.

Candidate Homo sapiens genes, from OCR of the figure and alias matching: WEE1, ATR, ATRIP, TIMELESS, CRY2
